Tetracenomycin B3 (cpd09122) in ModelSEED biochemistry

formula C21H13O8, charge -1, mass 393.0; SMILES COc1cc(O)c2c(c1)C(=O)c1cc3cc(O)c(C(=O)[O-])c(C)c3c(O)c1C2=O; InChIKey NSKLWYCTXNPUBB-UHFFFAOYSA-M

Synonyms: Tcm B3

KEGG C12369; MetaCyc CPD-16644

Formed in:
- Tetracenomycin D3 <=> Tetracenomycin B3 (rxn04533)
- Tetracenomycin B1 => Tetracenomycin B3 (rxn07147)
- S-Adenosyl-L-methionine + Tetracenomycin D3 <=> S-Adenosyl-homocysteine + H+ + Tetracenomycin B3 (rxn45857)
Consumed in:
- Tetracenomycin B3 <=> Tetracenomycin E (rxn04534)
- H+ + Tetracenomycin B3 => CO2 + Tetracenomycin B1 (rxn04543)
- Tetracenomycin B3 => 8-Demethyltetracenomycin C (rxn04544)
- Tetracenomycin B3 <=> Tetracenomycin B2 (rxn04545)
- S-Adenosyl-L-methionine + Tetracenomycin B3 <=> S-Adenosyl-homocysteine + H+ + Tetracenomycin E (rxn45169)
- S-Adenosyl-L-methionine + Tetracenomycin B3 <=> S-Adenosyl-homocysteine + Tetracenomycin B2 (rxn48360)